Organism: Homo sapiens

Regulation collected from pathway and interaction resources:
1. Signalling regulators without a cited paper, each inhibits [this gene product]: MAX, MYC [Wang]
2. MYC (Myc proto-oncogene protein) induces transcription of [this gene product] [HTRI, HTRIdb, DoRothEA confidence D; PMID 12747840]

Intercellular roles and location: intracellular, transmembrane, transmembrane predicted

Target: TMEM126A
Identifier: Q9H061
Protein name: Transmembrane protein 126A